matairesinol
Caenorhabditis elegans, Comparative Toxicogenomics Database, MeSH C068935

Matairesinol results in increased expression of mRNA:
- daf-16, hsf-1, jnk-1 (PMID 26141518)

Matairesinol affects the localization of protein:
- daf-16 (PMID 26141518)

Interactions in context:
- matairesinol inhibits the reaction [juglone results in increased expression of HSP-16.2 protein] (PMID 26141518)

Effects on cell and tissue processes:
- DAF-16 protein promotes the reaction [matairesinol results in decreased aging], in Torso (PMID 26141518)
- matairesinol results in decreased aging, in Torso (PMID 26141518)
- matairesinol results in increased positive regulation of cellular response to oxidative stress, in Torso (PMID 26141518)
- matairesinol affects reactive oxygen species metabolic process, in Torso (PMID 26141518)
